Zinc ascorbate Drug Metabolism (SMP0130558, PW132226)

Organism: Homo sapiens
Category: Metabolite Pathway / Metabolic

Description
Zinc ascorbate is a drug that is not metabolized by the human body as determined by current research and biotransformer analysis. Zinc ascorbate passes through the liver and is then excreted from the body mainly through the kidney.

Proteins
Solute carrier organic anion transporter family member 1B1 (SLCO1B1, Q9Y6L6)

Compounds and other labels in the diagram
Liver

References
PMID 29126136, PMID 10358072, PMID 10601278, PMID 10644574